Zanidatamab (USAN/INN)
KEGG drug D12011
Also called: Zanidatamab (genetical recombination) (JAN); Zanidatamab-hrii; Ziihera (TN)

Properties:
Formula: C5553H8526N1482O1726S36
Exact mass: 124739.4891
Mol weight: 124816.41
Type: Peptide Monoclonal antibody
Sequence: (Heavy chain) GEVQLVESGG GLVQPGGSLR LSCAASGFTF ADYTMDWVRQ APGKGLEWVG DVNPNSGGSI YNQRFKGRFT FSVDRSKNTL YLQMNSLRAE DTAVYYCARN LGPSFYFDYW GQGTLVTVSS ASTKGPSVFP LAPSSKSTSG GTAALGCLVK DYFPEPVTVS WNSGALTSGV HTFPAVLQSS GLYSLSSVVT VPSSSLGTQT YICNVNHKPS NTKVDKKVEP KSCDKTHTCP PCPAPELLGG PSVFLFPPKP KDTLMISRTP EVTCVVVDVS HEDPEVKFNW YVDGVEVHNA KTKPREEQYN STYRVVSVLT VLHQDWLNGK EYKCKVSNKA LPAPIEKTIS KAKGQPREPQ VYVYPPSRDE LTKNQVSLTC LVKGFYPSDI AVEWESNGQP ENNYKTTPPV LDSDGSFALV SKLTVDKSRW QQGNVFSCSV MHEALHNHYT QKSLSLSPG (Light chain) GDIQMTQSPS SLSASVGDRV TITCKASQDV SIGVAWYQQK PGKAPKLLIY SASYRYTGVP SRFSGSGSGT DFTLTISSLQ PEDFATYYCQ QYYIYPATFG QGTKVEIKRT VAAPSVFIFP PSDEQLKSGT ASVVCLLNNF YPREAKVQWK VDNALQSGNS QESVTEQDSK DSTYSLSSTL TLSKADYEKH KVYACEVTHQ GLSSPVTKSF NRGEC (heavy chain) GDIQMTQSPS SLSASVGDRV TITCRASQDV NTAVAWYQQK PGKAPKLLIY SASFLYSGVP SRFSGSRSGT DFTLTISSLQ PEDFATYYCQ QHYTTPPTFG QGTKVEIKGG SGGGSGGGSG GGSGGGSGEV QLVESGGGLV QPGGSLRLSC AASGFNIKDT YIHWVRQAPG KGLEWVARIY PTNGYTRYAD SVKGRFTISA DTSKNTAYLQ MNSLRAEDTA VYYCSRWGGD GFYAMDYWGQ GTLVTVSSAA EPKSSDKTHT CPPCPAPELL GGPSVFLFPP KPKDTLMISR TPEVTCVVVD VSHEDPEVKF NWYVDGVEVH NAKTKPREEQ YNSTYRVVSV LTVLHQDWLN GKEYKCKVSN KALPAPIEKT ISKAKGQPRE PQVYVLPPSR DELTKNQVSL LCLVKGFYPS DIAVEWESNG QPENNYLTWP PVLDSDGSFF LYSKLTVDKS RWQQGNVFSC SVMHEALHNH YTQKSLSLSP G (Disulfide bride: H23-H97, H147-H203, H223-L215, H229-h261, H232-h264, H264-H324, H370-H428, h24-h89, h150-h224, h296-h356, h402-h460, L24-L89, L135-L195)

Efficacy:
Antineoplastic

Diseases:
Biliary tract cancer (HER2 positive)

Targets:
ERBB2 (HER2, CD340)

Pathways of the targets:
ErbB signaling pathway (hsa04012)
Pathways in cancer (hsa05200)

Classification:
Anatomical Therapeutic Chemical (ATC) classification > L ANTINEOPLASTIC AND IMMUNOMODULATING AGENTS > L01 ANTINEOPLASTIC AGENTS > L01F MONOCLONAL ANTIBODIES AND ANTIBODY DRUG CONJUGATES > L01FD HER2 (Human Epidermal Growth Factor Receptor 2) inhibitors > L01FD07 Zanidatamab
USP drug classification > Antineoplastics > Monoclonal Antibody/Antibody-Drug Conjugate > Anti-HER2 Antibodies > Zanidatamab
Target-based classification of drugs > Protein kinases > Receptor tyrosine kinases (RTK) > EGFR family > ERBB2 (HER2, CD340)
New drug approvals in the USA [br08319.html] > New molecular entities and new therapeutic biological products
New drug approvals in Europe [br08329.html] > European public assessment reports (EPAR) authorised medicine
New drug approvals in the USA, Europe and Japan [br08328.html] > Approval dates by FDA, EMA and PMDA
Pharmacogenomic biomarkers [br08341.html] > Somatic variations in targeted cancer therapies

Comment:
ATC code: L01FD07
Product: D12011<US>

Cross-references:
CAS: 2169946-15-8
PubChem: 497620424
